PHOTORESPIRATION_PLANTCYC
Arabidopsis thaliana, PlantGSEA

photorespiration

Collection: other

Genes (28):
- PGLP1 (2-phosphoglycolate phosphatase 1)
- AT5G06580 (FAD-linked oxidases family protein)
- SHM3 (serine hydroxymethyltransferase 3)
- RBCS2B (Ribulose bisphosphate carboxylase (small chain) family protein)
- GGT1 (glutamate:glyoxylate aminotransferase)
- RBCS3B (Ribulose bisphosphate carboxylase (small chain) family protein)
- AOAT2 (alanine-2-oxoglutarate aminotransferase 2)
- GDCH (glycine decarboxylase complex H)
- HAOX2 (Aldolase-type TIM barrel family protein)
- PGLP2 (2-phosphoglycolate phosphatase 2)
- RBCS1A (ribulose bisphosphate carboxylase small chain 1A)
- SHM6 (serine hydroxymethyltransferase 6)
- GOX2 (Aldolase-type TIM barrel family protein)
- HPR (hydroxypyruvate reductase)
- SHM1 (serine transhydroxymethyltransferase 1)
- SHM2 (serine hydroxymethyltransferase 2)
- EDA36 (Pyridoxal phosphate (PLP)-dependent transferases superfamily protein)
- AT2G35120 (Single hybrid motif superfamily protein)
- rbcL (ribulose-1,5-bisphosphate carboxylase/oxygenase large subunit)
- SHM4 (serine hydroxymethyltransferase 4)
- HAOX1 (Aldolase-type TIM barrel family protein)
- AT1G80380 (P-loop containing nucleoside triphosphate hydrolases superfamily protein)
- RBCS1B (Ribulose bisphosphate carboxylase (small chain) family protein)
- AT5G36790 (Haloacid dehalogenase-like hydrolase (HAD) superfamily protein)
- SHM7 (serine hydroxymethyltransferase 7)
- GOX3 (Aldolase-type TIM barrel family protein)
- AGT (alanine:glyoxylate aminotransferase)
- GOX1 (Aldolase-type TIM barrel family protein)
